Caption: Structures of selected pacidamycins, map of pacidamycin gene cluster (), and biosynthetic pathway for uridyl tetrapeptide using nine NRPS enzymes (). Domain notation: T, thiolation; A, adenylation; C, condensation; TE, thioesterase. The diamine spacer DABA is shown in red.
Paper: tRNA-dependent peptide bond formation by the transferase PacB in biosynthesis of the pacidamycin group of pentapeptidyl nucleoside antibiotics. Wenjun Zhang, et al. Proc Natl Acad Sci U S A. 2011 Jul 26;108(30):12249-12253. PMC3145694, F1
Pathway figure: Structures of selected pacidamycins, map of pacidamycin gene cluster (), and biosynthetic pathway for uridyl tetrapeptide using nine NRPS enzymes ()
